Reaction: H(+) + NADPH + 3,8-divinyl protochlorophyllide a = NADP(+) + protochlorophyllide a
Mass and charge balanced.
Compounds:
- H(+) (MNXM1; mnx:PROTON), H, charge 1, SMILES [H+]
- NADPH (MNXM738702; chebi:57783), C21H26N7O17P3, charge -4, SMILES NC(=O)C1=CN([C@@H]2O[C@H](COP(=O)([O-])OP(=O)([O-])OC[C@H]3O[C@@H](N4C=NC5=C4N=CN=C5N)[C@H](OP(=O)([O-])[O-])[C@@H]3O)[C@@H](O)[C@H]2O)C=CC1
- 3,8-divinyl protochlorophyllide a (MNXM741310; metacycM:DIVINYL-PROTOCHLOROPHYLLIDE-A), C35H28MgN4O5, charge -2, SMILES C=CC1=C(C)C2=CC3=C(C=C)C(C)=C4C=C5C(C)=C(CCC(=O)[O-])C6=N5~[Mg]5(N43)N3C(=CC1=N2~5)C(C)=C1C(=O)[C-](C(=O)OC)C6=C13
- NADP(+) (MNXM5; chebi:58349), C21H25N7O17P3, charge -3, SMILES NC(=O)C1=CC=C[N+]([C@@H]2O[C@H](COP(=O)([O-])OP(=O)([O-])OC[C@H]3O[C@@H](N4C=NC5=C4N=CN=C5N)[C@H](OP(=O)([O-])[O-])[C@@H]3O)[C@@H](O)[C@H]2O)=C1
- protochlorophyllide a (MNXM738919; metacycM:MONO-VINYL-PROTOCHLOROPHYLLIDE-A), C35H30MgN4O5, charge -2, SMILES C=CC1=C2C=C3C(C)=C(CC)C4=N3~[Mg]35N2C(=C1C)C=C1C(C)=C(CCC(=O)[O-])C(=N1~3)C1=C2C(=C(C)C(=C4)N25)C(=O)[C-]1C(=O)OC

The same reaction in each source database:
- MetaCyc: protochlorophyllide a + NADP+ <= 3,8-divinyl protochlorophyllide a + NADPH + H+

Names: 3,8-divinyl protochlorophyllide a 8-vinyl-reductase (NADPH)
EC numbers: 1.3.1.75 (3,8-divinyl protochlorophyllide a 8-vinyl-reductase (NADPH))
Source identifiers: MetaCyc RXN1F-72
MetaNetX MNXR151371
